References for The Folate-Biopterin Transporter (FBT) Family (TC 2.A.71)
============================================================

Dridi, L., A. Ahmed Ouameur, and M. Ouellette. (2010). High affinity S-Adenosylmethionine plasma membrane transporter of Leishmania is a member of the folate biopterin transporter (FBT) family. J. Biol. Chem. 285: 19767-19775.
Eudes, A., E.R. Kunji, A. Noiriel, S.M. Klaus, T.J. Vickers, S.M. Beverley, J.F. Gregory, 3rd, and A.D. Hanson. (2010). Identification of transport-critical residues in a folate transporter from the folate-biopterin transporter (FBT) family. J. Biol. Chem. 285: 2867-2875.
Gottesdiener, K.M. (1994). A new VSG expression site-associated gene (ESAG) in the promoter region of Trypanosoma brucei encodes a protein with ten potential transmembrane domains. Mol. Biochem. Parasitol. 63: 143-151.
Kaur, K., T. Coons, K. Emmett, and B. Ullman. (1988). Methotrexate-resistant Leishmania donovani genetically deficient in the folate-methotrexate transporter. J. Biol. Chem. 263: 7020-7028.
Klaus, S.M., E.R. Kunji, G.G. Bozzo, A. Noiriel, R.D. de la Garza, G.J. Basset, S. Ravanel, F. Rebeille, J.F. Gregory, 3rd, and A.D. Hanson. (2005). Higher plant plastids and cyanobacteria have folate carriers related to those of trypanosomatids. J. Biol. Chem. 280: 38457-38463.
Kundig, C., A. Haimeur, D. Legare, B. Papadopoulou, and M. Ouellette. (1999). Increased transport of pteridines compensates for mutations in the high affinity folate transporter and contributes to methotrexate resistance in the protozoan parasite Leishmania tarentolae. EMBO J. 18: 2342-2351.
Massimine, K.M., L.T. Doan, C.A. Atreya, T.T. Stedman, K.S. Anderson, K.A. Joiner, and I. Coppens. (2005). Toxoplasma gondii is capable of exogenous folate transport. A likely expansion of the BT1 family of transmembrane proteins. Mol Biochem Parasitol 144: 44-54.
Myler, P.J., M.J. Lodes, G. Merlin, T. de Vos, and K.D. Stuart. (1994). An amplified DNA element in Leishmania encodes potential integral membrane and nucleotide-binding proteins. Mol. Biochem. Parasitol. 66: 11-20.
Ouellette, M., J. Drummelsmith, A. El-Fadili, C. Kundig, D. Richard, and G. Roy. (2002). Pterin transport and metabolism in Leishmania and related trypanosomatid parasites. Int. J. Parasitol. 32: 385-398.
Richard, D., C. Kundig, and M. Ouellette. (2002). A new type of high affinity folic acid transporter in the protozoan parasite Leishmania and deletion of its gene in methotrexate-resistant cells. J. Biol. Chem. 277: 29460-29467.